Ortholog: potassium inwardly-rectifying channel subfamily J member 5
KEGG ortholog K04999
Symbol: KCNJ5, KIR3.4

Pathways
* Circadian entrainment (map04713)
* Retrograde endocannabinoid signaling (map04723)
* Serotonergic synapse (map04726)
* Dopaminergic synapse (map04728)
* Estrogen signaling pathway (map04915)
* Oxytocin signaling pathway (map04921)
* Aldosterone synthesis and secretion (map04925)
* GnRH secretion (map04929)
* Morphine addiction (map05032)

Diseases
* Long QT syndrome (H00720)
* Primary aldosteronism (H01603)

Functional classification
* KEGG Orthology (KO) > Brite Hierarchies > Protein families: signaling and cellular processes > Ion channels
* Ion channels > Voltage-gated cation channels > Potassium channel, inwardly-rectifying (Kir)

Genes in model organisms
* Homo sapiens (human): KCNJ5
* Mus musculus (house mouse): Kcnj5
* Rattus norvegicus (rat): Kcnj5
* Danio rerio (zebrafish): kcnj21, kcnj5

Cross-references
* GO: 0015467
* TC: 1.A.2.1.3

References
* Spauschus A et al. A G-protein-activated inwardly rectifying K+ channel (GIRK4) from human hippocampus associates with other GIRK channels. J Neurosci 16:930-8 (1996) PMID:8558261
